Organism: Homo sapiens
Source: CORUM
Cell line: endothelial cell line EA.hy926 or WTE cells
Purification: anti bait coimmunoprecipitation
Reference: PMID 19689429

Subunits (3):
- ANGPT1 (angiopoietin 1): Angiopoietin-1
- CBL (Cbl proto-oncogene): E3 ubiquitin-protein ligase CBL
- TEK (TEK receptor tyrosine kinase): Angiopoietin-1 receptor

Complex: ANGPT1-CBL-TEK complex
After stimulation of endothelial cells with ANGPT1, the E3 ubiquitin ligase Cbl interacts with the Tie2 signalling complex (ANGPT1-TEK complex). This interaction is required for Tie2 (TEK) ubiquitylation, internalization and degradation (PMID: 19689429).
Synonyms: ANG-1-CBL-TIE2 complex
Functions: blood vessel development; response to peptide hormone; regulation of angiogenesis; Tie signaling pathway
